Fibroblast growth factor 5 (gene FGF5, UniProt P12034, HMDBP10730, locus 4q21); also called FGF-5, HBGF-5, Heparin-binding growth factor 5, Smag-82

Organism: Homo sapiens
Location: Secreted (Potential)
General function: Involved in growth factor activity
Specific function: Functions as an inhibitor of hair elongation by promoting progression from anagen, the growth phase of the hair follicle, into catagen the apoptosis-induced regression phase
Domains: FGF (PF00167)

Associated metabolites
Heparin

Gene Ontology
Function: binding; protein binding; receptor binding; growth factor activity

References
PMID 14702039, PMID 1700424, PMID 3211147, PMID 10823842